Possible Homo sapiens genes, matched automatically to the figure's text: JUN, EGFR, BCL2, RAC1, IL2, HIF1A, GSK3B, CDK2, FGF2, PTPN11, AR, PTGS2, FLT1, PTPN1, BCL2L1, KDR, IGF1R, MMP2, PLK1, VEGFA, CYP1B1

Caption: Saikosaponin A-target-pathway network. The red rhombus represents Saikosaponin A, blue squares represent gene targets, and green triangles represent pathways
Paper: Exploring the multi-targeted mechanism of Saikosaponin A in prostate cancer treatment: a network pharmacology and molecular docking approach. Genbao Zhu, et al. Front Pharmacol. 2025;16(NA). PMC11847854, F3
Pathway figure: Saikosaponin A-target-pathway network
